Organism: Homo sapiens

Regulation collected from pathway and interaction resources:
1. Binding partners, no direction known: DNAJB9 [HPRD, SPIKE; PMID 16169070]; RAB1A [HPRD, SPIKE; PMID 16169070]

Intercellular roles and location: cell surface, intracellular, plasma membrane, receptor, transmembrane, transporter

Target: SLC16A8
Identifier: O95907
Protein name: Monocarboxylate transporter 3